TNFRSF10D: pathway-derived functional interactions
Reactome functional interaction network. Organism: Homo sapiens.

- TNFRSF10D inhibits (-) [inhibition] CASP10.
- TNFRSF10D inhibits (-) and is acted on by [activation, inhibition, same complex, shared input] TNFRSF10B, TNFSF10.
- TNFRSF10D inhibits (-) and is acted on by [activation, inhibition] FADD.
- TNFRSF10D is functionally linked, without direction, to [same complex, shared input] TNFRSF10A.